# Protocadherin beta-3 (gene PCDHB3, UniProt Q9Y5E6, HMDBP07893, locus 5q31); also called PCDH-beta-3

Organism: Homo sapiens
Location: Cell membrane; Single-pass type I membrane protein
General function: Involved in calcium ion binding
Specific function: Potential calcium-dependent cell-adhesion protein. May be involved in the establishment and maintenance of specific neuronal connections in the brain
Domains: Cadherin (PF00028), Cadherin_2 (PF08266)

## Associated metabolites
Calcium

## Gene Ontology
Component: cell part; membrane; plasma membrane
Function: ion binding; cation binding; metal ion binding; binding; calcium ion binding
Process: cellular process; cell adhesion; cell-cell adhesion; homophilic cell adhesion

## References
PMID 14702039, PMID 10380929, PMID 11322959